A KEGG ortholog group

Functional classification
KEGG Orthology (KO) > Brite Hierarchies > Protein families: genetic information processing > Ubiquitin system
Ubiquitin system > Ubiquitin ligases (E3) > Multi subunit Ring-finger type E3 > SCF complex > Target recognizing subunit (F-box)

This ortholog is F-box and leucine-rich repeat protein 9.
KEGG ortholog K10275
Symbol: FBXL9, LRRC29

Genes in model organisms
Mus musculus (house mouse): Fbxl9
Drosophila melanogaster (fruit fly): CG12402, CG8272
Rattus norvegicus (rat): Lrrc29
Danio rerio (zebrafish): fbxl9

References
Winston JT et al. A family of mammalian F-box proteins. Curr Biol 9:1180-2 (1999) doi:10.1016/S0960-9822(00)80021-4
